Type: protein
Organism: Homo sapiens

Targets:
- [this protein] up-regulates the activity of GNA11 by binding. PMID 35302493
- [this protein] up-regulates the activity of GNA14 by binding. PMID 31160049, PMID 35302493
- [this protein] up-regulates the activity of GNA15 by binding. PMID 31160049, PMID 35302493
- [this protein] up-regulates the activity of GNAI1 by binding. PMID 31160049, PMID 35302493
- [this protein] up-regulates the activity of GNAI2 by binding. PMID 35302493
- [this protein] up-regulates the activity of GNAI3 by binding. PMID 31160049
- [this protein] up-regulates the activity of GNAO1 by binding. PMID 35302493
- [this protein] up-regulates the activity of GNAQ by binding. PMID 35302493, PMID 31160049
- [this protein] up-regulates the activity of GNAZ by binding. PMID 35302493

Regulator: CYSLTR1
Identifier: Q9Y271
Protein name: Cysteinyl leukotriene receptor 1